# Ribonuclease MRP complex
Organism: Homo sapiens
Complex Portal accession: CPX-2876
Also called: Multimeric ribonuclease P complex; RNAse MRP complex; Ribonuclease MRP complex

Essential endoribonuclease closely related to RNAse P complex (CPX-2877). RNAse MRP is involved in the processing of precursor ribosomal RNAs (pre-rRNA) at ITS1 site 2, mitochondrial RNAs and certain messenger RNAs. The RNA subunit RMRP is a catalytically active ribozyme that is capable of both recognizing and cleaving substrates. POP4, RPP14, POP5, RPP20, RPP30, RPP38, RPP40, and RMRP are required for pre-rRNA ITS1 site 2 cleavage. Mutations in RMRP or in the complex's promoter regions of its proteins components or the protein components themselves are associated with ribosomopathies.

Properties: RMRPP3 RNA folds into a nearly coaxial helix with a large internal single-stranded loop region, and attaches to an extensive, positively-charged surface of the POP7-RPP25 heterodimer.

Gene Ontology: RNA binding (GO:0003723); ribonuclease MRP complex (GO:0000172); ribonuclease MRP activity (GO:0000171); RNA processing (GO:0006396)

Components:
1. POP7 (Ribonuclease P protein subunit p20, UniProt O75817)
2. RPP40 (Ribonuclease P protein subunit p40, UniProt O75818)
3. RPP14 (Ribonuclease P protein subunit p14, UniProt O95059)
4. POP4 (Ribonuclease P protein subunit p29, UniProt O95707)
5. RPP38 (Ribonuclease P protein subunit p38, UniProt P78345)
6. RPP30 (Ribonuclease P protein subunit p30, UniProt P78346)
7. RMP24 (Ribonuclease MRP protein subunit p24, UniProt Q32NC0)
8. RMP64 (Ribonuclease MRP subunit P64, UniProt Q6NW34)
9. POP5 (Ribonuclease P/MRP protein subunit POP5, UniProt Q969H6)
10. POP1 (Ribonucleases P/MRP protein subunit POP1, UniProt Q99575)
11. RPP25 (Ribonuclease P protein subunit p25, UniProt Q9BUL9)
12. RNA URS000075C8FA_9606

PDB structures: 6LT7
Evidence: biological system reconstruction evidence based on inference from background scientific knowledge used in manual assertion (ECO:0005547)
References: PMID 40413743, PMID 15096576, PMID 16723659, PMID 33571640